Hematuria
Organism: Homo sapiens
Source: DisGeNet, disease

Members (5):
- ASPG, F7, LMX1B, PLAU, POMC